EC 5.4.3.5: D-ornithine 4,5-aminomutase

Other names: D-alpha-ornithine 5,4-aminomutase; D-ornithine aminomutase
Class: Isomerases (EC 5.-.-.-) > Intramolecular transferases (EC 5.4.-.-) > Transferring amino groups (EC 5.4.3.-)
Reaction catalysed:
- D-ornithine = (2R,4S)-2,4-diaminopentanoate
Rhea reactions: D-ornithine = (2R,4S)-2,4-diaminopentanoate (RHEA:14893)
Cofactors recorded on its proteins: adenosylcob(III)alamin (1), pyridoxal 5'-phosphate (1)

Swiss-Prot proteins (2 in 1 organisms):
- Acetoanaerobium sticklandii (strain ATCC 12662 / DSM 519 / JCM 1433 / CCUG 9281 / NCIMB 10654 / HF) (Clostridium sticklandii): oraE (E3PY95), oraS (E3PY96)
